After intracerebral hemorrhage (ICH), microglia can be activated/polarized to two phenotypes, M1 and M2
Microglial Polarization and Inflammatory Mediators After Intracerebral Hemorrhage. Zhen Zhang, et al. Mol Neurobiol. ;54(3):1874-1886. PMC4991954, F1

After intracerebral hemorrhage (ICH), microglia can be activated/polarized to two phenotypes, M1 and M2. The M1 phenotype can produce proinflammatory mediators (interleukin (IL)-1β, IL-6, tumor necrosis factor alpha (TNF-α)), chemokines, redox molecules (NADPH oxidase (NOX), phagocyte oxidase (PHOX), inducible nitric oxide synthase (iNOS)), and heme oxygenase-1 (HO-1). These factors lead to neuroinflammation, iron accumulation, and reactive oxygen species (ROS) production and finally cause brain damage. The M2 microglia can produce anti-inflammatory mediators (IL-10, transforming growth factor beta (TGFβ)) and promote hematoma clearance through phagocytosis and promotion of angiogenesis. The Nrf2 signaling pathway may be involved in this process. Because they can be activated to either an M1 or M2 phenotype, microglia may have both proinflammatory and anti-inflammatory roles after ICH
